MNXR199648: reaction in the MetaNetX namespace

Reaction: (S-adenosyl-L-methionyl)adenylate (MNXM1132185) + a holo-[S-adenosyl-L-methionyl-carrier protein] (MNXM1563185) = an S-adenosyl-L-methionine-[ S-adenosyl-L-methionyl-carrier protein] (MNXM1562795) + H(+) (MNXM1) + AMP (MNXM728294)
Mass and charge balanced.
Compounds:
- (S-adenosyl-L-methionyl)adenylate (MNXM1132185; metacycM:CPD-22725), C25H35N11O11PS, charge 1, SMILES C[S@@+](CC[C@H]([NH3+])C(=O)OP(=O)([O-])OC[C@H]1O[C@@H](N2C=NC3=C(N)N=CN=C32)[C@H](O)[C@@H]1O)C[C@H]1O[C@@H](N2C=NC3=C(N)N=CN=C32)[C@H](O)[C@@H]1O
- a holo-[S-adenosyl-L-methionyl-carrier protein] (MNXM1563185; metacycM:holo-SAM-Carrier-Proteins), C14H25N3O8PS*2, charge -1, SMILES [*]N[C@@H](COP(=O)([O-])OCC(C)(C)[C@@H](O)C(=O)NCCC(=O)NCCS)C([*])=O
- an S-adenosyl-L-methionine-[ S-adenosyl-L-methionyl-carrier protein] (MNXM1562795; metacycM:Charged-SAM-Carrier-Proteins), C29H47N9O12PS2*2, charge 1, SMILES [*]N[C@@H](COP(=O)([O-])OCC(C)(C)[C@@H](O)C(=O)NCCC(=O)NCCSC(=O)[C@@H]([NH3+])CC[S@+](C)C[C@H]1O[C@@H](N2C=NC3=C(N)N=CN=C32)[C@H](O)[C@@H]1O)C([*])=O
- H(+) (MNXM1; mnx:PROTON), H, charge 1, SMILES [H+]
- AMP (MNXM728294; chebi:456215), C10H12N5O7P, charge -2, SMILES NC1=NC=NC2=C1N=CN2[C@@H]1O[C@H](COP(=O)([O-])[O-])[C@@H](O)[C@H]1O

The same reaction in each source database:
- MetaCyc RXN-22922: (S-adenosyl-L-methionyl)adenylate + a holo-[S-adenosyl-L-methionyl-carrier protein] => an S-adenosyl-L-methionine-[ S-adenosyl-L-methionyl-carrier protein] + AMP + H+
